Ortholog: mannosylfructose-6-phosphate phosphatase
KEGG ortholog K13086
Symbol: mfppA
EC: 3.1.3.79

## Reactions catalysed
* beta-D-Fructofuranosyl-alpha-D-mannopyranoside 6F-phosphate + H2O <=> beta-D-Fructofuranosyl-alpha-D-mannopyranoside + Orthophosphate (R08982)

## Functional classification
* KEGG Orthology (KO) > Not Included in Pathway or Brite > Unclassified: metabolism > Enzymes with EC numbers
* Enzymes > 3. Hydrolases > 3.1  Acting on ester bonds > 3.1.3  Phosphoric-monoester hydrolases > 3.1.3.79  mannosylfructose-phosphate phosphatase

## References
* Torres LL and Salerno GL. A metabolic pathway leading to mannosylfructose biosynthesis in Agrobacterium tumefaciens uncovers a family of mannosyltransferases. Proc Natl Acad Sci U S A 104:14318-23 (2007) doi:10.1073/pnas.0706709104
